Reaction catalysed:
- Hydrolysis of peptide bonds in substrates containing five or more amino acids, preferentially with Ala in P1', and Pro in P2'
Cofactors recorded on its proteins: Zn(2+) (4)

Swiss-Prot proteins (4 in 3 organisms):
- Astacus astacus (Noble crayfish) (Astacus fluviatilis): P07584
- Caenorhabditis elegans: nas-18 (Q21179), nas-8 (Q18439)
- Steinernema carpocapsae (Entomopathogenic nematode): D2KBH9

This is EC 3.4.24.21, astacin.
Other names: Astacus proteinase; crayfish small-molecule proteinase
Class: Hydrolases (EC 3.-.-.-) > Acting on peptide bonds (peptidases) (EC 3.4.-.-) > Metalloendopeptidases (EC 3.4.24.-)
Comments:
- A digestive endopeptidase from the cardia of the crayfish Astacus fluviatilis.
- Belongs to peptidase family M12A.
- Formerly EC 3.4.99.6.
